16S rRNA pseudouridine(516) synthase
Rhea reaction RHEA:38867

Enzyme classification: EC 5.4.99.19, 16S rRNA pseudouridine(516) synthase
Equation: uridine(516) in 16S rRNA = pseudouridine(516) in 16S rRNA
Left side:
- uridine(516) in 16S rRNA: GENERIC:10089; reactive part UMP residue (CHEBI:65315, position 516)
Right side:
- pseudouridine(516) in 16S rRNA: GENERIC:10090; reactive part psi-uridine residue (CHEBI:65314, position 516)
Reaction SMILES (left to right): *O[C@H]1[C@@H](O)[C@H](N2C=CC(=O)NC2=O)O[C@@H]1COP(*)(=O)[O-]>>*O[C@H]1[C@@H](O)[C@H](C2=CNC(=O)NC2=O)O[C@@H]1COP(*)(=O)[O-]
Status: approved, chemically balanced.
Gene Ontology function: GO:0160136 16S rRNA pseudouridine(516) synthase activity
Cross-references: EcoCyc RXN-11833; MetaCyc RXN-11833
Specific form of: a uridine in rRNA = a pseudouridine in rRNA (RHEA:54568)

Enzymes curated in Swiss-Prot (13 proteins, 13 organisms):
- Escherichia coli (strain K12): rsuA, Ribosomal small subunit pseudouridine synthase A (P0AA43; experimental; PMID:10376875, PMID:7612632)
- Escherichia coli O157:H7: rsuA, Ribosomal small subunit pseudouridine synthase A (P0AA45)
- Escherichia coli O6:H1 (strain CFT073 / ATCC 700928 / UPEC): rsuA, Ribosomal small subunit pseudouridine synthase A (P0AA44)
- Haemophilus influenzae (strain ATCC 51907 / DSM 11121 / KW20 / Rd): rsuA, Ribosomal small subunit pseudouridine synthase A (P45124)
- Pasteurella multocida (strain Pm70): rsuA, Ribosomal small subunit pseudouridine synthase A (Q9CPN4)
- Pseudomonas aeruginosa (strain ATCC 15692 / DSM 22644 / CIP 104116 / JCM 14847 / LMG 12228 / 1C / PRS 101 / PAO1): rsuA, Ribosomal small subunit pseudouridine synthase A (Q9I5J6)
- Salmonella typhi: rsuA, Ribosomal small subunit pseudouridine synthase A (P65841)
- Salmonella typhimurium (strain LT2 / SGSC1412 / ATCC 700720): rsuA, Ribosomal small subunit pseudouridine synthase A (P65840)
- Shigella flexneri: rsuA, Ribosomal small subunit pseudouridine synthase A (P0AA46)
- Vibrio cholerae serotype O1 (strain ATCC 39315 / El Tor Inaba N16961): rsuA, Ribosomal small subunit pseudouridine synthase A (Q9KRK5)
- Vibrio parahaemolyticus serotype O3:K6 (strain RIMD 2210633): rsuA, Ribosomal small subunit pseudouridine synthase A (Q87QD4)
- Vibrio vulnificus (strain CMCP6): rsuA, Ribosomal small subunit pseudouridine synthase A (Q8D8X2)
- Yersinia pestis: rsuA, Ribosomal small subunit pseudouridine synthase A (Q8ZGM2)

Literature: PMID:7612632, PMID:10376875
